Spermidine and Spermine Biosynthesis (SMP0000445, PW000037)

Organism: Homo sapiens
Category: Metabolite Pathway / Metabolic

Description
The Spermidine and Spermine Biosynthesis pathway highlights the creation of these cruicial polyamines. Spermidine and spermine are produced in many tissues, as they are involved in the regulation of genetic processes from DNA synthesis to cell migration, proliferation, differentiation and apoptosis. These positiviely charged amines interact with negatively charged phosphates in nucleic acids to exert their regulatory effects on cellular processes. Spermidine originates from the action of spermidine synthase, which converts the methionine derivative S-adenosylmethionine and the ornithine derivative putrescine into spermidine 5'-methylthioadenosine. Spermidine is subsequently processed into spermine by spermine synthase in the presence of the aminopropyl donor, S-adenosylmethioninamine.

Reactions
1. L-Methionine + Water + Adenosine triphosphate => S-Adenosylmethionine + Phosphate + Pyrophosphate; enzyme: S-adenosylmethionine synthase (MAT2B, MAT2A); EC 2.5.1.6; in Cytoplasm
2. Ornithine => Carbon dioxide + Putrescine; enzyme: Ornithine decarboxylase (ODC1); EC 4.1.1.17; in Cytoplasm
3. Hydrogen Ion + S-Adenosylmethionine => Carbon dioxide + S-Adenosylmethioninamine; enzyme: S-adenosylmethionine decarboxylase proenzyme (AMD1); EC 4.1.1.50; in Cytosol
4. S-Adenosylmethioninamine + Putrescine => Spermidine + 5'-Methylthioadenosine; enzyme: Spermidine synthase (SRM); EC 2.5.1.16; in Cytoplasm
5. S-Adenosylmethioninamine + Spermidine => 5'-Methylthioadenosine + Spermine; enzyme: Spermine synthase (SMS); EC 2.5.1.22; in Cytoplasm

Linked pathways
Arginine and Proline Metabolism (SMP0000020) via Ornithine

Proteins
S-adenosylmethionine synthase isoform type-2 (MAT2A, P31153); Ornithine decarboxylase (ODC1, P11926); Methionine adenosyltransferase 2 subunit beta (MAT2B, Q9NZL9); Spermine synthase (SMS, P52788); Spermidine synthase (SRM, P19623); S-adenosylmethionine decarboxylase proenzyme (AMD1, P17707)

Metabolites
5'-Methylthioadenosine; Adenosine triphosphate; Carbon dioxide; Hydrogen Ion; L-Methionine; Ornithine; Phosphate; Putrescine; Pyrophosphate; S-Adenosylmethioninamine; S-Adenosylmethionine; Spermidine; Spermine; Water

References
PMID 1426236, PMID 16413417, PMID 14702039, PMID 11337507, PMID 10644686, PMID 11230166, PMID 2344393, PMID 2069720